Relations of Homo sapiens SLC2A2 in Recon X, through Pathway Commons
The pairs below are inferred automatically from reactions and complexes. Any citations are for those, not for the pair itself.

SLC2A2 catalyses a step that follows the step catalysed by AKR1A1 [PMID 1701966, 2182619, 3103217, 3170580, 3399500, 3839598 and 13 more]; AKR1B1 [PMID 1701966, 2182619, 3103217, 3170580, 3399500, 3839598 and 13 more]; AMY1A [PMID 385176, 890964, 1701966, 2182619, 2656669, 3103217 and 26 more]; AMY1B [PMID 385176, 890964, 1701966, 2182619, 2656669, 3103217 and 26 more]; AMY1C [PMID 385176, 890964, 1701966, 2182619, 2656669, 3103217 and 26 more]; AMY2A [PMID 385176, 890964, 1701966, 2182619, 2656669, 3103217 and 26 more]; AMY2B [PMID 385176, 890964, 1701966, 2182619, 2656669, 3103217 and 26 more]; FASN [PMID 1701966, 2182619, 2656669, 3103217, 3109378, 3170580 and 24 more]; GANC [PMID 1701966, 2182619, 2656669, 3103217, 3170580, 3399500 and 25 more]; GBA1 [PMID 1701966, 2182619, 2656669, 3103217, 3170580, 3399500 and 24 more]; LCT [PMID 1701966, 1756912, 1918382, 2182619, 2656669, 3103217 and 53 more]; LYZL1 [PMID 385176, 890964, 1701966, 2182619, 2656669, 3103217 and 26 more]; MAN2C1 [PMID 1701966, 2182619, 3103217, 3399500, 3839598, 7926364 and 4 more]; MGAM [PMID 1560017, 1634504, 1695905, 1701966, 1756912, 1918382 and 53 more]; PGGHG [PMID 1701966, 2182619, 2656669, 3103217, 3170580, 3399500 and 23 more]; PYGB [PMID 1701966, 2182619, 2656669, 3103217, 3170580, 3346228 and 24 more]; PYGL [PMID 1701966, 2182619, 2656669, 3103217, 3170580, 3346228 and 24 more]; PYGM [PMID 1701966, 2182619, 2656669, 3103217, 3170580, 3346228 and 24 more]; SI [PMID 807575, 1560017, 1634504, 1695905, 1701966, 1756912 and 58 more]; SLC2A1 [PMID 1701966, 2182619, 2656669, 3103217, 3170580, 3399500 and 24 more]; SLC3A1 [PMID 1701966, 2182619, 2656669, 3103217, 3170580, 3399500 and 23 more]; SLC3A2 [PMID 1701966, 2182619, 2656669, 3103217, 3170580, 3399500 and 23 more]; SLC5A1 [PMID 1701966, 2182619, 2656669, 3103217, 3170580, 3399500 and 25 more]; SLC5A10 [PMID 1372904, 1415574, 1701966, 2182619, 2656669, 3103217 and 32 more]; SLC5A12 [PMID 1372904, 1415574, 1701966, 2182619, 2656669, 3103217 and 32 more].
SLC2A2 catalyses a step that follows the step catalysed by SLC5A2 [PMID 1372904, 1415574, 1701966, 2182619, 2656669, 3103217 and 32 more]; SLC5A3 [PMID 1372904, 1415574, 1701966, 2182619, 2656669, 3103217 and 32 more]; SLC5A9 [PMID 1372904, 1415574, 1634504, 1695905, 1701966, 2182619 and 36 more]; SLC7A9 [PMID 1701966, 2182619, 2656669, 3103217, 3170580, 3399500 and 23 more]; SORD [PMID 1634504, 1695905, 1701966, 2182619, 3399500, 8419132 and 10 more]; TREH [PMID 1697585, 1701966, 1756912, 1918382, 2182619, 2656669 and 53 more].
SLC2A2 catalyses a step that precedes the step catalysed by AACS [PMID 1701966, 2182619, 3103217, 3399500, 3839598, 7061426 and 8 more]; ACO1 [PMID 1701966, 2182619, 2656669, 3103217, 3170580, 3399500 and 27 more]; ACO2 [PMID 1701966, 2182619, 2656669, 3103217, 3170580, 3399500 and 27 more]; ACSL1 [PMID 1701966, 2182619, 2656669, 3103217, 3170580, 3399500 and 27 more]; ACSL3 [PMID 1701966, 2182619, 2656669, 3103217, 3170580, 3399500 and 27 more]; ACSL4 [PMID 1701966, 2182619, 2656669, 3103217, 3170580, 3399500 and 27 more]; ACSL5 [PMID 1701966, 2182619, 2656669, 3103217, 3170580, 3399500 and 27 more]; ACSS1 [PMID 1634504, 1695905, 1701966, 2182619, 3399500, 7061426 and 13 more]; ACSS2 [PMID 1634504, 1695905, 1701966, 2182619, 3399500, 7061426 and 13 more]; ACSS3 [PMID 1634504, 1695905, 1701966, 2182619, 3399500, 7061426 and 13 more]; AKR1A1 [PMID 1701966, 2182619, 2656669, 3103217, 3170580, 3399500 and 26 more]; AKR1B1 [PMID 1420136, 1701966, 1756912, 1918382, 2112546, 2182619 and 55 more]; AKR7A2 [PMID 1701966, 2182619, 2656669, 3103217, 3170580, 3399500 and 25 more]; AMY1A [PMID 385176, 890964, 1701966, 2182619, 2656669, 3103217 and 26 more]; AMY1B [PMID 385176, 890964, 1701966, 2182619, 2656669, 3103217 and 26 more]; AMY1C [PMID 385176, 890964, 1701966, 2182619, 2656669, 3103217 and 26 more]; AMY2A [PMID 385176, 890964, 1701966, 2182619, 2656669, 3103217 and 26 more]; AMY2B [PMID 385176, 890964, 1701966, 2182619, 2656669, 3103217 and 26 more]; FASN [PMID 1701966, 2182619, 2656669, 3103217, 3109378, 3170580 and 24 more]; GALK1 [PMID 1701966, 2182619, 3103217, 3170580, 3399500, 3839598 and 13 more]; HK1 [PMID 1634504, 1695905, 1701966, 1756912, 1871135, 1918382 and 59 more]; HK2 [PMID 1634504, 1695905, 1701966, 1756912, 1871135, 1918382 and 57 more]; HK3 [PMID 1634504, 1695905, 1701966, 1756912, 1871135, 1918382 and 57 more]; HKDC1 [PMID 1634504, 1695905, 1701966, 1756912, 1871135, 1918382 and 57 more]; KHK [PMID 1634504, 1695905, 1701966, 2182619, 3399500, 8419132 and 9 more].
SLC2A2 catalyses a step that precedes the step catalysed by LYZL1 [PMID 385176, 890964, 1701966, 2182619, 2656669, 3103217 and 26 more]; OTC [PMID 1701966, 2182619, 3103217, 3399500, 3839598, 7061426 and 8 more]; SLC27A2 [PMID 1701966, 2182619, 2656669, 3103217, 3170580, 3399500 and 27 more]; SLC2A1 [PMID 1701966, 1756912, 1918382, 2182619, 2656669, 3103217 and 48 more]; SLC5A1 [PMID 1701966, 2182619, 2656669, 3103217, 3170580, 3399500 and 25 more]; SLC5A10 [PMID 1372904, 1415574, 1701966, 2182619, 2656669, 3103217 and 32 more]; SLC5A12 [PMID 1372904, 1415574, 1701966, 2182619, 2656669, 3103217 and 32 more]; SLC5A2 [PMID 1372904, 1415574, 1701966, 2182619, 2656669, 3103217 and 32 more]; SLC5A3 [PMID 1372904, 1415574, 1701966, 2182619, 2656669, 3103217 and 32 more]; SLC5A9 [PMID 1372904, 1415574, 1634504, 1695905, 1701966, 2182619 and 36 more].
SLC2A2 controls transport of the chemical D-fructose [PMID 1634504, 1695905, 1701966, 2182619, 3399500, 8419132 and 12 more]; D-galactopyranose [PMID 1701966, 2182619, 3103217, 3170580, 3399500, 3839598 and 12 more]; D-glucopyranose [PMID 1701966, 2182619, 2656669, 3103217, 3170580, 3399500 and 23 more]; D-glucosamine [PMID 1701966, 2182619, 2656669, 3103217, 3399500, 3839598 and 5 more]; D-mannose [PMID 1701966, 2182619, 3103217, 3399500, 3839598, 7926364 and 4 more].